ALOX5+ALOX5AP+LTC4S
Organism: Homo sapiens

Receptors in cell-cell communication lists:
- OXER1 (Oxoeicosanoid receptor 1): listed by OmniPath ligrecextra